CTP biosynthesis via de novo pathway in Bacillus cereus (strain G9842)

Class: Pyrimidine metabolism

Sub-pathway: CTP from UDP
Step 2 of 2: CTP synthase, gene pyrG (BCG9842_B5491), UniProt B7IQZ1, EC 6.3.4.2
  UTP + L-glutamine + ATP + H2O = CTP + L-glutamate + ADP + phosphate + 2 H(+) [RHEA:26426]
  L-glutamine + H2O = L-glutamate + NH4(+) [RHEA:15889]
  UTP + NH4(+) + ATP = CTP + ADP + phosphate + 2 H(+) [RHEA:16597]
  Regulation: Allosterically activated by GTP, when glutamine is the substrate; GTP has no effect on the reaction when ammonia is the substrate. The allosteric effector GTP functions by stabilizing the protein conformation that binds the tetrahedral intermediate(s) formed during glutamine hydrolysis. Inhibited by the product CTP, via allosteric rather than competitive inhibition.
  Function: Catalyzes the ATP-dependent amination of UTP to CTP with either L-glutamine or ammonia as the source of nitrogen. Regulates intracellular CTP levels through interactions with the four ribonucleotide triphosphates.
  Evidence for the pathway: by sequence model
